Receptor: AT4G36750
Organism: Arabidopsis thaliana

Ligands in cell-cell communication lists:
- CYSB: listed by PlantPhoneDB; from interactome2.0